Glycolysis / Gluconeogenesis in Acinetobacter baumannii ATCC 17978
Subsystem of iACB23LX: Novel high-quality model of A. baumannii ATCC 17978 (BioModels MODEL2309120001), a genome-scale metabolic model of Acinetobacter baumannii ATCC 17978. It holds 17 reactions and 24 genes.

reaction | equation | compartment | EC | gene rule | PMID
Alcohol dehydrogenase (ethanol) | Ethanol + NAD+ <=> Acetaldehyde + H+ + NADH | cytosol | 1.1.1.1, 1.1.1.71 | YP_001083493.1 or YP_001085082.1 or YP_001085127.1 or YP_001085717.1 | -
Alcohol dehydrogenase (ethanol, NADP) | Ethanol + NADP+ <=> Acetaldehyde + H+ + NADPH | cytosol | 1.1.1.1, 1.1.1.184, 1.1.1.2, 1.1.1.21, 1.1.1.71 | YP_001084817.1 | -
Aldehyde dehydrogenase (acetaldehyde, NAD) | Acetaldehyde + H2O + NAD+ => Acetate + 2 H+ + NADH | cytosol | 1.2.1.3, 1.2.1.5 | YP_001083991.1 or YP_001085131.1 or YP_001085472.1 | -
Acetyl-CoA synthetase | Acetate + ATP + CoA => Acetyl-CoA + AMP + Diphosphate | cytosol | 6.2.1.1 | YP_001083193.1 or YP_001085177.1 or YP_001086300.1 | -
Pyruvate dehydrogenase (dihydrolipoamide) reversible | S-Acetyldihydrolipoamide + CoA <=> Acetyl-CoA + Dihydrolipoamide | cytosol | 2.3.1.12, 2.3.1.168 | YP_001084730.1 or YP_001086318.1 | -
Aldehyde dehydrogenase (acetaldehyde, NADP) | Acetaldehyde + H2O + NADP+ => Acetate + 2 H+ + NADPH | cytosol | 1.2.1.-, 1.2.1.4, 1.2.1.5 | YP_001083991.1 or YP_001084417.1 or YP_001085131.1 or YP_001085472.1 | -
Enolase | D-Glycerate 2-phosphate <=> H2O + Phosphoenolpyruvate | cytosol | 4.2.1.11 | YP_001084927.1 | -
Pyruvate kinase | ADP + H+ + Phosphoenolpyruvate => ATP + Pyruvate | cytosol | 2.7.1.40 | YP_001083580.1 | -
L-lactate dehydrogenase | L-Lactate + NAD+ <=> H+ + NADH + Pyruvate | cytosol | 1.1.1.27 | YP_001083166.1 | -
Phosphoenolpyruvate synthase | ATP + H2O + Pyruvate => AMP + 2 H+ + Phosphoenolpyruvate + Phosphate | cytosol | 2.7.9.2 | YP_001085193.1 | -
Glucose 6 phosphate isomerase | D-Glucose 6-phosphate <=> Beta D glucose 6 phosphate | cytosol | 5.1.3.15, 5.3.1.9 | YP_001083161.1 | -
Glucose 6 phosphate isomerase | Beta D glucose 6 phosphate <=> D-Fructose 6-phosphate | cytosol | 5.3.1.9 | YP_001083161.1 | -
Phosphoenolpyruvate carboxykinase (GTP) | GTP + Oxaloacetate => CO2 + GDP + Phosphoenolpyruvate | cytosol | 4.1.1.32 | YP_001085686.1 | -
Phosphoglycerate mutase | D-Glycerate 2-phosphate <=> 3-Phospho-D-glycerate | cytosol | 5.4.2.1, 5.4.2.11, 5.4.2.12 | YP_001083307.1 | -
Phosphoglycerate kinase | 3-Phospho-D-glycerate + ATP <=> 3-Phospho-D-glyceroyl phosphate + ADP | cytosol | 2.7.2.3 | YP_001084572.1 | -
Glyceraldehyde-3-phosphate dehydrogenase | Glyceraldehyde 3-phosphate + NAD+ + Phosphate <=> 3-Phospho-D-glyceroyl phosphate + H+ + NADH | cytosol | 1.2.1.12, 1.2.1.59 | YP_001085521.1 | -
Triose-phosphate isomerase | Dihydroxyacetone phosphate <=> Glyceraldehyde 3-phosphate | cytosol | 5.3.1.1 | YP_001083396.1 | -